Organism: Homo sapiens
Source: HumanCyc 17.1

Reaction steps:
1. H2O + arachidonate => 15R-HETE + H+
   enzyme: 15R-HETE synthase, encoded by PTGS2; located in membrane; evidence: experimental, PMID 7568157. Note: Aspirin irreversibly acetylates COX-2. The enzyme activity of the acetylated form of COX-2 is upregulated and switches from synthesizing prostaglandin intermediates to synthesizing 15R-HETE from arachidonate [PMID 7568157]. Statins also promote the generation of 15R-HETE via S-nitrosylation of COX-2 which has the same effect as aspirin mediated acetylation [PMID 21071715]. Prostaglandin-endoperoxide synthase (PTGS), also known as cyclooxygenase (COX) is the rate limiting enzyme in the biosynthesis of prostaglandins. It is a homodimeric membrane bound enzyme that catalyzes the synthesis of prostaglandin-H2 from free arachidonate [PMID 23441213]. The reaction involves both cyclooxygenase and hydroperoxidase activity [PMID 7947975]. The cyclooxygenase activity incorporates two atoms of oxygen into arachidonic acid. A labile peroxide intermediate is formed which is reduced to the corresponding alcohol by hydroperoxidase activity [PMID 1587858]. Arachidonic acid is released from membrane phospholipids by the enzymatic activity of phospholipase A2. There are two isozymes of COX encoded by distinct gene products though the proteins are highly homologous in sequence: COX-1 and COX-2 which differ in their regulation of expression and tissue distribution [PMID 8365485]. COX-2 is rapidly induced by proinflammatory mediators such as cytokines, bacterial endotoxin and other agents [PMID 12205039]. It plays a role in ovulation and childbirth [PMID 12213900]. COX-2 is a target of nonsteroidal anti-inflammatory drugs like aspirin [PMID 12545150]. Aspirin irreversibly acetylates COX-2 which loses the ability to generate prostaglandin intermediates but retains oxygenase activity. S-nitrosylation by inducible nitric oxide synthase or statins, have the same effect [PMID 16373578][PMID 2107175]. The retained oxygenase activity of COX-2 gives rise to the synthesis of a range of anti-inflammatory mediators derived from ω3 and ω6 fatty acids [PMID 7568157][PMID 15753205]. COX-2 expression is upregulated in many cancers [PMID 12498388].
2. 15R-HETE + oxygen => 15 epi-lipoxin B4
   no enzyme is linked to this step in the database
3. 15R-HETE + oxygen => 15 epi-lipoxin A4
   enzyme: 15 epi-lipoxin A4 synthase, encoded by ALOX5; evidence: experimental, PMID 7568157. Note: Mammalian lipoxygenases oxidize fatty acids esterified to cellular membranes. Specifically, they catalyze the insertion of molecular oxygen into arachidonate at carbons 5,12 or 15 and have been designated arachidonate 5-lipoxygenase, arachidonate 12-lipoxygenase and arachidonate 15-lipoxygenase respectively. These enzymes also catalyze the formation of epoxide intermediates which make di- and tri-hydroxy acids such as leukotrienes and lipoxins [PMID 3012557]. Arachidonate 5-lipoxygenase (ALOX5), a non-heme iron dioxygenase catalyzes the first two steps in the synthesis of leukotrienes and is a key regulatory enzyme in this pathway [PMID 3006030]. Depending on cellular activation it may be located in the cytosol or nucleus. The increased Ca2+ concentration of activated cells promotes translocation of ALOX5 to the nuclear membrane [PMID 3118366]. This membrane localization results in binding to 5-lipoxygenase activating protein (FLAP), an integral nuclear membrane protein that acts as a scaffold to tether leukotriene synthetic enzymes in a multi-protein complex [PMID 19075240]. The enzyme is phosphorylated by p38-dependent MAPK2 in an arachidonate dependent manner [PMID 10779545]. ALOX5 is also a key enzyme in biosynthesis of (4Z,7Z,10Z,13Z,16Z,19Z)-docosahexaenoate derived anti-inflammatory compounds [PMID 12391014].
   follows step 1

Genes (2): PTGS2, ALOX5

This is the pathway aspirin-triggered lipoxin biosynthesis

Identifier: PWY66-393
Pathway class: Specialized Pro-resolving Mediators Biosynthesis
Evidence: experimental
References: PMID 16968948

Summary:
General Background Lipoxins belong to the eicosanoid family, have a distinct conjugated tetraene structure and are generated from arachidonate. These lipid derived mediators play an important role in the cessation of the inflammatory response. 6 epi-lipoxin A4 (ATL) mediates cellular responses and control leukocyte trafficking in vivo by activating the G protein-coupled receptor ALX [PMID 16968948]. Aspirin has well known anti-inflammatory and antipyretic functions. It also has an anti-clotting function through the inhibition of thromboxane synthesis. It is often prescribed long-term, at low doses, to help prevent heart attacks, strokes, and blood clot formation in high risk patients. Aspirin may also prevent the occurrence of certain types of cancer. About this Pathway 6 epi-lipoxin A4 is formed when COX-2 is irreversibly acetylated by aspirin. The acetylated COX-2 is upregulated but loses the ability to generate prostaglandin intermediates. It retains oxygenase activity which results in the production of (15R)-hydroxyicosapentaenoate from arachidonate, which leads to the formation of a 15-epimeric form of lipoxin via arachidonate 5-lipoxygenase [PMID 7568157]. Statins produce the same effect via S-nitrosylation of COX-2 [PMID 21071715]. The 15-epi lipoxins have similar biological activity to lipoxins.15-epi lipoxin biosynthesis is also triggered by the cytochrome P450 enzymes and this may play a role in the generation of 15-epi lipoxins in the absence of aspirin [PMID 21071715].
